MNXR101871: NADH dehydrogenase Menaquinone 7 no proton

Reaction: NADH + menaquinone-7 + H(+) = menaquinol-7 + NAD(+)
Mass and charge balanced.
Compounds:
- NADH (MNXM10; chebi:57945), C21H27N7O14P2, charge -2, SMILES NC(=O)C1=CN([C@@H]2O[C@H](COP(=O)([O-])OP(=O)([O-])OC[C@H]3O[C@@H](N4C=NC5=C4N=CN=C5N)[C@H](O)[C@@H]3O)[C@@H](O)[C@H]2O)C=CC1
- menaquinone-7 (MNXM12236; chebi:44245), C46H64O2, charge 0, SMILES CC(C)=CCC/C(C)=C/CC/C(C)=C/CC/C(C)=C/CC/C(C)=C/CC/C(C)=C/CC/C(C)=C/CC1=C(C)C(=O)C2=CC=CC=C2C1=O
- H(+) (MNXM1; mnx:PROTON), H, charge 1, SMILES [H+]
- menaquinol-7 (MNXM12233; chebi:64834), C46H66O2, charge 0, SMILES CC(C)=CCC/C(C)=C/CC/C(C)=C/CC/C(C)=C/CC/C(C)=C/CC/C(C)=C/CC/C(C)=C/CC1=C(C)C(O)=C2C=CC=CC2=C1O
- NAD(+) (MNXM8; chebi:57540), C21H26N7O14P2, charge -1, SMILES NC(=O)C1=CC=C[N+]([C@@H]2O[C@H](COP(=O)([O-])OP(=O)([O-])OC[C@H]3O[C@@H](N4C=NC5=C4N=CN=C5N)[C@H](O)[C@@H]3O)[C@@H](O)[C@H]2O)=C1
EC numbers: 1.6.5.2 (NAD(P)H dehydrogenase (quinone))

The same reaction in each source database:
- BiGG NADH4 (NADH dehydrogenase Menaquinone 7 no proton): Nicotinamide adenine dinucleotide + Menaquinol 7 C46H66O2 = H+ + Nicotinamide adenine dinucleotide - reduced + Menaquinone 7 C46H64O2
- Rhea 35559: menaquinone-7 + NADH + H(+) = menaquinol-7 + NAD(+)
- ModelSEED rxn36889 (quinone reductase; DT-diaphorase; NAD(P)H dehydrogenase; NAD(P)H dehydrogenase (quinone); NAD(P)H menadione reductase; NAD(P)H-quinone dehydrogenase; NAD(P)H-quinone oxidoreductase; NAD(P)H2 dehydrogenase (quinone); NAD(P)H: (quinone-acceptor)oxidoreductase; NAD(P)H: menadione oxidoreductase; NAD(P)H:(quinone-acceptor) oxidoreductase; NAD(P)H:quinone oxidoreductase; NADH-menadione reductase; NQO1; NQOR-RXN.d.metaexp.CPD-12125_CPD-9718_NAD_NADH; QR1; dehydrogenase, reduced nicotinamide adenine dinucleotide (phosphate, quinone); diaphorase; flavoprotein NAD(P)H-quinone reductase; menadione oxidoreductase; menadione reductase; naphthoquinone reductase; p-benzoquinone reductase; phylloquinone reductase; reduced NAD(P)H dehydrogenase; reduced nicotinamide-adenine dinucleotide (phosphate) dehydrogenase; viologen accepting pyridine nucleotide oxidoreductase; vitamin K reductase; vitamin-K reductase): NADH + H+ + Menaquinone 7 = NAD + MKH2-7
